Autosomal dominant neovascular inflammatory vitreoretinopathy
KEGG disease H01798
Category: Nervous system disease

Autosomal dominant neovascular inflammatory vitreoretinopathy (ADNIV) is an inherited autoimmune uveitis and vitreoretinal degeneration characterized by inflammatory cells in the vitreous and anterior chamber, photoreceptor degeneration, vitreous hemorrhages, epiretinal membranes (ERMs), and proliferative iris and retinal neovascularization. It is caused by mutations in CAPN5 gene, encoding an intracellular protease expressed in the retina. In most patients the diagnosis is difficult to make before age 40. Electroretinography can help make the diagnosis in younger individuals in whom the only other sign is the presence of vitreous cells.

## Genes
  CAPN5 (calpain 5)

## Classification
  Human diseases in ICD-11 classification > 09 Diseases of the visual system > Disorders of the eyeball posterior segment > Disorders of the retina > 9B78  Certain specified retinal disorders

## Cross-references
  ICD-11: 9B78.2
  ICD-10: H35.2
  MeSH: D018630
  OMIM: 193235

## References
  Cham A et al. Secondary glaucoma in CAPN5-associated neovascular inflammatory vitreoretinopathy. Clin Ophthalmol 10:1187-97 (2016) doi:10.2147/OPTH.S103324
  Stone EM et al. Genetic linkage of autosomal dominant neovascular inflammatory vitreoretinopathy to chromosome 11q13. Hum Mol Genet 1:685-9 (1992) PMID:1284594
  Mahajan VB et al. Calpain-5 mutations cause autoimmune uveitis, retinal neovascularization, and photoreceptor degeneration. PLoS Genet 8:e1003001 (2012) doi:10.1371/journal.pgen.1003001
